Hepatitis, Chronic
Organism: Homo sapiens
Source: DisGeNet, disease

Members (22):
1. ACTA2, ATOX1, ATP7A, CASP3, CAT, CCS, COMMD1, COX17, CP, GNMT, GPX1, HGF, IFNA2, KRT19, KRT7, MET, MKI67, MT1A, SMAD2, SOD1, STAT3, TGFB1